MNXR203059: reaction in the MetaNetX namespace

Reaction: acetyl-CoA + sym-homospermidine = N(1)-acetyl-sym-homospermidine + H(+) + CoA
Mass and charge balanced.
Compounds:
- acetyl-CoA (MNXM1104266; chebi:57288), C23H34N7O17P3S, charge -4, SMILES CC(=O)SCCNC(=O)CCNC(=O)[C@H](O)C(C)(C)COP(=O)([O-])OP(=O)([O-])OC[C@H]1O[C@@H](N2C=NC3=C2N=CN=C3N)[C@H](O)[C@@H]1OP(=O)([O-])[O-]
- sym-homospermidine (MNXM1778; chebi:57811), C8H24N3, charge 3, SMILES [NH3+]CCCC[NH2+]CCCC[NH3+]
- N(1)-acetyl-sym-homospermidine (MNXM1411079; chebi:230463), C10H25N3O, charge 2, SMILES CC(=O)NCCCC[NH2+]CCCC[NH3+]
- H(+) (MNXM1; mnx:PROTON), H, charge 1, SMILES [H+]
- CoA (MNXM727276; chebi:57287), C21H32N7O16P3S, charge -4, SMILES CC(C)(COP(=O)([O-])OP(=O)([O-])OC[C@H]1O[C@@H](N2C=NC3=C2N=CN=C3N)[C@H](O)[C@@H]1OP(=O)([O-])[O-])[C@@H](O)C(=O)NCCC(=O)NCCS

The same reaction in each source database:
- Rhea 79551: sym-homospermidine + acetyl-CoA = N(1)-acetyl-sym-homospermidine + CoA + H(+)
